Pathway figure: White and brown adipose tissue functionality is impaired by fine particulate matter (PM2.5) exposure
Paper: White and brown adipose tissue functionality is impaired by fine particulate matter (PM2.5) exposure. Lucio Della Guardia, et al. J Mol Med (Berl). 2022;100(5):665-676. PMC9110515, F1
Automatic matches of the figure's words to Homo sapiens gene names (unchecked): IRS1, TLR4, CCL2

Caption: Intracellular pathways conducive to inflammation and insulin resistance are upregulated in adipose tissue of PM2.5-exposed animals. PM2.5 enhances ROS production. PM2.5 constituents (e.g., endotoxins) and pro-inflammatory cytokines stimulate the NF-κB pathway. ROS are responsible for the impairment of ER and mitochondria. ER stress and ROS upregulate JNK, p38, and ERK and suppress AMPK. NF-kB and JNK enable pro-inflammatory/apoptotic response and downregulate insulin signaling. Mitochondrial dysfunction impairs substrate oxidation and insulin sensitivity. AKT, Protein kinase B; AMPK, AMP-activated protein kinase; ASK, apoptosis signal-regulating kinase 1; CCL2, chemokine C–C motif ligand 2; ER, endoplasmic reticulum; ERK, extracellular signal-regulated kinase; IL-6, interleukin 6; IR, insulin receptor; ILR; interleukin receptor; IRS, insulin receptor substrate; JNK 1, 2; NF-κB, nuclear factor kappa-light-chain-enhancer of activated B cells; p38, p38 mitogen-activated protein kinase; PM, particulate matter; ROS, reactive oxygen species; TLR4, Toll-like receptor 4; TGs, triglycerides; TNFα, tumor necrosis factor-α; TNFR, tumor necrosis factor receptor. **These pathways are not demonstrated in adipose tissue
